# Aprotinin Kallikrein Antifibrinolytic Action Pathway (SMP0126446)

Organism: Homo sapiens
Category: Metabolite Pathway / Drug Action

## Description
Aprotinin is an inhibitor that is used to prevent blood loss during cardiopulmonary bypass surgery. It slows the breakdown of fibrin clots to reduce bleeding by inhibiting the proteins plasminogen and kallikrein. The drug is slowly metabolized by lysosomal enzymes and is eliminated through the urine over 48 hours. The drug was withdrawn worldwide due to the enhanced risks associated with its use leading to various complications and in some cases death.

## Proteins
Coagulation factor VII (F7, P08709); Tissue factor (F3, P13726); Coagulation factor IX (F9, P00740); Prothrombin (F2, P00734); Coagulation factor VIII (F8, P00451); Coagulation factor V (F5, P12259); Coagulation factor X (F10, P00742); Plasma kallikrein (KLKB1, P03952); Plasminogen (PLG, P00747); Coagulation factor XII (F12, P00748)

## Compounds and other labels in the diagram
Calcium; Cortexolone

## References
PMID 7543841, PMID 15239552, PMID 35766393, PMID 6688357, PMID 2990550, PMID 14702039, PMID 2318848, PMID 3030813, PMID 14574404, PMID 6959130, PMID 6687940, PMID 6329734